EC 1.1.1.6: glycerol dehydrogenase (BRENDA) (part 3 of 4)
Reaction: glycerol + NAD+ = Glycerone + NADH + H+

Beauchamp, J.; Gross, P.G.; Vieille, C. Characterization of Thermotoga maritima glycerol dehydrogenase for the enzymatic production of dihydroxyacetone (2014), Appl. Microbiol. Biotechnol., 98, 7039-7050.
Organisms: Thermotoga maritima, Thermotoga maritima MSB8 / DSM 3109 / ATCC 43589
Protein: gldA (Q9WYQ4) [Thermotoga maritima, Thermotoga maritima MSB8 / DSM 3109 / ATCC 43589]
Natural substrates and products: glycerol + NAD+ <=> glycerone + NADH + H+ [Thermotoga maritima, Thermotoga maritima MSB8 / DSM 3109 / ATCC 43589]
Substrates and products: (R)-1,2-propanediol + NAD+ <=> hydroxyacetone + NADH (the enzyme prefers the R-enantiomer) [Thermotoga maritima, Thermotoga maritima MSB8 / DSM 3109 / ATCC 43589]; 1,2-butanediol + NAD+ -> ? + NADH [Thermotoga maritima, Thermotoga maritima MSB8 / DSM 3109 / ATCC 43589]; glycerol + N6-carboxymethyl-NAD+ <=> glycerone + N6-carboxymethyl-NADH + H+ [Thermotoga maritima, Thermotoga maritima MSB8 / DSM 3109 / ATCC 43589]; glycerol + N6-CM-NAD+ <=> glycerone + N6-carboxymethyl-NADH + H+ [Thermotoga maritima, Thermotoga maritima MSB8 / DSM 3109 / ATCC 43589]
Cofactors: N6-carboxymethyl-NAD+ (wild-type enzyme TmGlyDH shows little activity with N6-carboxymethyl-NAD+ (N6-CM-NAD), an NAD+ analogue modified for easy immobilization to amino groups, but the double mutation V44A/K157G increases catalytic efficiency with N6-CMNAD+ by 10fold. kinetics with N6-CM-NAD+ and modelling, overview. N6-CM-NAD+ is immobilized on cyanogen bromide-activated Sepharose 4b) [Thermotoga maritima]; NAD+ [Thermotoga maritima]; NADH [Thermotoga maritima]
KM: Michaelis-Menten kinetics, cooperative behavior of TmGlyDH [Thermotoga maritima]; 0.02 mM for NADH (pH 7.9, 50°C, recombinant wild-type enzyme) [Thermotoga maritima]; 0.021 mM for NAD+ (pH 7.4, 50°C, recombinant mutant V44A/K157G) [Thermotoga maritima]; 0.024 mM for NAD+ (pH 7.4, 50°C, recombinant wild-type enzyme) [Thermotoga maritima]; 0.025 mM for NAD+ (pH 7.4, 50°C, recombinant mutant K157N) [Thermotoga maritima]; 0.031 mM for NAD+ (pH 7.4, 50°C, recombinant mutant K157G) [Thermotoga maritima]; 0.039 mM for NAD+ (pH 7.4, 50°C, recombinant mutant V44A/K157N) [Thermotoga maritima]; 0.051 mM for NAD+ (pH 7.9, 50°C, recombinant wild-type enzyme) [Thermotoga maritima]; 0.07 mM for NAD+ (pH 7.4, 50°C, recombinant mutant V44A) [Thermotoga maritima]; 0.08 mM for N6-carboxymethyl-NAD+ (pH 7.4, 50°C, recombinant mutant K157G) [Thermotoga maritima]; 0.08 mM for N6-carboxymethyl-NAD+ (mutant enzyme K157G, at pH 7.4 and 50°C) [Thermotoga maritima]; 0.088 mM for NAD+ (pH 7.4, 50°C, recombinant mutant I154A) [Thermotoga maritima]; 0.108 mM for NAD+ (pH 7.4, 50°C, recombinant mutant I154A/K157G) [Thermotoga maritima]; 0.15 mM for N6-carboxymethyl-NAD+ (pH 7.4, 50°C, recombinant mutant V44A) [Thermotoga maritima]; 0.15 mM for N6-carboxymethyl-NAD+ (mutant enzyme V44A, at pH 7.4 and 50°C) [Thermotoga maritima]; 0.186 mM for N6-carboxymethyl-NAD+ (pH 7.4, 50°C, recombinant mutant V44A/K157N) [Thermotoga maritima]; 0.186 mM for N6-carboxymethyl-NAD+ (mutant enzyme V44A/ K157N, at pH 7.4 and 50°C) [Thermotoga maritima]; 0.25 mM for N6-carboxymethyl-NAD+ (pH 7.4, 50°C, recombinant mutant V44A/K157G) [Thermotoga maritima]; 0.25 mM for N6-carboxymethyl-NAD+ (mutant enzyme V44A/K157G, at pH 7.4 and 50°C) [Thermotoga maritima]; 0.351 mM for NAD+ (pH 7.4, 50°C, recombinant mutant V44A/I154A) [Thermotoga maritima]; 0.36 mM for N6-carboxymethyl-NAD+ (pH 7.4, 50°C, recombinant mutant K157N) [Thermotoga maritima]; 0.36 mM for N6-carboxymethyl-NAD+ (mutant enzyme K157N, at pH 7.4 and 50°C) [Thermotoga maritima]; 0.37 mM for N6-carboxymethyl-NAD+ (pH 7.4, 50°C, recombinant wild-type enzyme) [Thermotoga maritima]; 0.37 mM for N6-carboxymethyl-NAD+ (wild type enzyme, at pH 7.4 and 50°C) [Thermotoga maritima]; 0.6 mM for NAD+ (pH 7.4, 50°C, recombinant mutant V44A/I154A/K157G) [Thermotoga maritima]; 0.73 mM for N6-carboxymethyl-NAD+ (pH 7.4, 50°C, recombinant mutant I154A) [Thermotoga maritima]; 0.73 mM for N6-carboxymethyl-NAD+ (mutant enzyme I154A, at pH 7.4 and 50°C) [Thermotoga maritima]; 1.5 mM for N6-carboxymethyl-NAD+ (pH 7.4, 50°C, recombinant mutant I154A/K157G) [Thermotoga maritima]; 1.5 mM for N6-carboxymethyl-NAD+ (mutant enzyme I154A/K157G, at pH 7.4 and 50°C) [Thermotoga maritima]; 2.3 mM for N6-carboxymethyl-NAD+ (pH 7.4, 50°C, recombinant mutant V44A/I154A/K157G) [Thermotoga maritima]; 2.3 mM for N6-carboxymethyl-NAD+ (mutant enzyme V44A/I154A/K157G, at pH 7.4 and 50°C) [Thermotoga maritima]; 2.9 mM for N6-carboxymethyl-NAD+ (pH 7.4, 50°C, recombinant mutant V44A/I154A) [Thermotoga maritima]; 2.9 mM for N6-carboxymethyl-NAD+ (mutant enzyme V44A/ I154A, at pH 7.4 and 50°C) [Thermotoga maritima]
Specific activity: 45 µmol/min/mg (purified recombinant enzyme, oxidation of glycerol, 80°C, pH 7.4) [Thermotoga maritima]
Variants: I154A (site-directed mutagenesis, the mutant shows altered activity with cofactor derivative N6-CM-NAD+ immobilized on Sepharose beads compared to the wild-type enzyme) [Thermotoga maritima]; I154A/K157G (site-directed mutagenesis, the mutant shows altered activity with cofactor derivative N6-CM-NAD+ immobilized on Sepharose beads compared to the wild-type enzyme) [Thermotoga maritima]; I154A/K157N (site-directed mutagenesis, the mutant shows altered activity with cofactor derivative N6-CM-NAD+ immobilized on Sepharose beads compared to the wild-type enzyme) [Thermotoga maritima]; K157G (site-directed mutagenesis, the mutant shows altered activity with cofactor derivative N6-CM-NAD+ immobilized on Sepharose beads compared to the wild-type enzyme) [Thermotoga maritima]; K157N (site-directed mutagenesis, the mutant shows altered activity with cofactor derivative N6-CM-NAD+ immobilized on Sepharose beads compared to the wild-type enzyme) [Thermotoga maritima]; V44A (site-directed mutagenesis, the mutant shows altered activity with cofactor derivative N6-CM-NAD+ immobilized on Sepharose beads compared to the wild-type enzyme) [Thermotoga maritima]; V44A/I154A (site-directed mutagenesis, the mutant shows altered activity with cofactor derivative N6-CM-NAD+ immobilized on Sepharose beads compared to the wild-type enzyme) [Thermotoga maritima]; V44A/K157G (site-directed mutagenesis, the mutant shows altered activity with cofactor derivative N6-CM-NAD+ immobilized on Sepharose beads compared to the wild-type enzyme) [Thermotoga maritima]; V44A/K157G (site-directed mutagenesis, wild-type enzyme TmGlyDH shows little activity with N6-carboxymethyl-NAD+ (N6-CM-NAD), an NAD+ analogue modified for easy immobilization to amino groups, but the double mutation V44A/K157G increases catalytic efficiency with N6-CMNAD+ by 10fold) [Thermotoga maritima]; V44A/K157N (site-directed mutagenesis, the mutant shows altered activity with cofactor derivative N6-CM-NAD+ immobilized on Sepharose beads compared to the wild-type enzyme) [Thermotoga maritima]
pH optimum: 7.9 [Thermotoga maritima]
pH range: 6-8.5 (oxidation activity range) [Thermotoga maritima]; 6.4-9 (reduction activity range) [Thermotoga maritima]
Temperature optimum: 80 °C (assay at) [Thermotoga maritima]
Temperature range: 90 °C (reduction activity) [Thermotoga maritima]
Thermal stability: 50 °C (the recombinant enzyme is initially more stable in the presence of DHA than in its absence, maintaining 100% activity over 120 min, but it quickly inactivates after 120 min, losing over 84% of its activity in the next 5 h) [Thermotoga maritima]; 80 °C (the recombinant enzyme, 40% activity remaining after 25 min, 20% activity remaining after 150 min) [Thermotoga maritima]
Cloning: gene gldA, recombinant expression of C-terminally His6-tagged enzyme in Escherichia coli strain BL21(DE3) [Thermotoga maritima]
Purification: gene gldA, recombinant C-terminally His6-tagged enzyme from Escherichia coli strain BL21(DE3) by nickel affinity chromatography, ultrafiltration, and dialysis [Thermotoga maritima]
Application: biotechnology (GlyDH is active with immobilized N6-CM-NAD+, suggesting that N6-CM-NAD+ can be immobilized on an electrode to allow TmGlyDH activity in a system that reoxidizes the cofactor electrocatalytically, development of a bioelectrocatalytic reactor) [Thermotoga maritima]; synthesis (GlyDH is active with immobilized N6-CM-NAD+, suggesting that N6-CM-NAD+ can be immobilized on an electrode to allow TmGlyDH activity in a system that reoxidizes the cofactor electrocatalytically, development of a bioelectrocatalytic reactor) [Thermotoga maritima]
Names used: GldA [Thermotoga maritima]; TmGlyDH [Thermotoga maritima]

Mahadevan, A.; Fernando, S. An improved glycerol biosensor with an Au-FeS-NAD-glycerol-dehydrogenase anode (2016), Biosens. Bioelectron., 92, 417-424.
Organisms: Cellulomonas sp.
Natural substrates and products: glycerol + NAD+ -> glycerone + NADH + H+
Cofactors: NAD+
pH optimum: 10-10.5
Names used: NAD+-dependent glycerol dehydrogenase

Wang, S.; Wang, J.; Zhou, X.; Guo, Y.; Fang, B. The improvement of stability, activity, and substrate promiscuity of glycerol dehydrogenase substituted by divalent metal ions (2013), Biotechnol. Bioprocess Eng., 18, 796-800.
Organisms: Klebsiella pneumoniae subsp. pneumoniae, Klebsiella pneumoniae subsp. pneumoniae ATCC 700721
Protein: gldA (A6TGD6) [Klebsiella pneumoniae subsp. pneumoniae, Klebsiella pneumoniae subsp. pneumoniae ATCC 700721]
Natural substrates and products: glycerol + NAD+ <=> glycerone + NADH + H+ [Klebsiella pneumoniae subsp. pneumoniae, Klebsiella pneumoniae subsp. pneumoniae ATCC 700721]
Substrates and products: the enzyme is also active with substrates 4-chloroacetoacetate, 3-chloroacetylpyridine, 4-chloroacetophenone, and acetophenone, substrate specificities of enzyme with bound Zn2+, Mn2+, or Mg2+, overview [Klebsiella pneumoniae subsp. pneumoniae, Klebsiella pneumoniae subsp. pneumoniae ATCC 700721]
Cofactors: NAD+ [Klebsiella pneumoniae subsp. pneumoniae]; NADH [Klebsiella pneumoniae subsp. pneumoniae]
Metals and ions: Mg2+ (improvement of stability, activity, and substrate promiscuity of glycerol dehydrogenase substituted by divalent metal ions Mn2+ and Mg2+, overview. The activity of Mn-GDH and Mg-GDH improves several folds in comparison to the native GDH. The activity of substituted GDH towards non-natural substrates, 4-chloroacetoacetate, 3-chloroacetylpyridine, p-chloroacetophenone, and acetophenone is 30folds higher than native GDH. Manganese substitution increases the half-life of GDH by 6folds at 60°C and 70°C) [Klebsiella pneumoniae subsp. pneumoniae]; Mn2+ (improvement of stability, activity, and substrate promiscuity of glycerol dehydrogenase substituted by divalent metal ions Mn2+ and Mg2+, overview) [Klebsiella pneumoniae subsp. pneumoniae]; bifunctional role of metal ions in GDH in catalysis and structure stabilization [Klebsiella pneumoniae subsp. pneumoniae]; Zn2+ (glycerol dehydrogenase from Klebsiella pneumoniae is a zinc-dependent metalloenzyme) [Klebsiella pneumoniae subsp. pneumoniae]
KM: kinetic and thermodynamic analysis, Michaelis-Menten kinetics, overview [Klebsiella pneumoniae subsp. pneumoniae]; 0.23 mM for NAD+ (Mg-GDH, pH 12.0, 45°C, recombinant enzyme) [Klebsiella pneumoniae subsp. pneumoniae]; 0.38 mM for NAD+ (wild-type Zn-GDH, pH 12.0, 45°C, recombinant enzyme) [Klebsiella pneumoniae subsp. pneumoniae]; 1.12 mM for NAD+ (Mg-GDH, pH 12.0, 45°C, recombinant enzyme) [Klebsiella pneumoniae subsp. pneumoniae]
kcat/KM: 46.1 mM-1 s-1 for NAD+ (wild-type Zn-GDH, pH 12.0, 45°C, recombinant enzyme) [Klebsiella pneumoniae subsp. pneumoniae]; 83.6 mM-1 s-1 for NAD+ (Mg-GDH, pH 12.0, 45°C, recombinant enzyme) [Klebsiella pneumoniae subsp. pneumoniae]; 120.3 mM-1 s-1 for NAD+ (Mg-GDH, pH 12.0, 45°C, recombinant enzyme) [Klebsiella pneumoniae subsp. pneumoniae]
pH optimum: 12 (assay at) [Klebsiella pneumoniae subsp. pneumoniae]
Temperature optimum: 45 °C (assay at) [Klebsiella pneumoniae subsp. pneumoniae]
Thermal stability: thermal inactivation of GDH is not a simple first-order process, thermal deactivation kinetics, modelling, overview [Klebsiella pneumoniae subsp. pneumoniae]; 30-50 °C (purified recombinant enzyme, pH 12.0, quite stable over 150 min) [Klebsiella pneumoniae subsp. pneumoniae]; 60 °C (purified recombinant enzyme, pH 12.0, loss of about 25% activity after 100 min) [Klebsiella pneumoniae subsp. pneumoniae]; 70 °C (purified recombinant enzyme, pH 12.0, loss of about 75% activity after 80 min) [Klebsiella pneumoniae subsp. pneumoniae]
Stability: manganese substitution increases the half-life of GDH by 6folds at 60°C and 70°C [Klebsiella pneumoniae subsp. pneumoniae]
Names used: GDH [Klebsiella pneumoniae subsp. pneumoniae]; GldA [Klebsiella pneumoniae subsp. pneumoniae]

Zhang, J.; Cui, Z.; Chang, H.; Fan, X.; Zhao, Q.; Wei, W. Conversion of glycerol to 1,3-dihydroxyacetone by glycerol dehydrogenase co-expressed with an NADH oxidase for cofactor regeneration (2016), Biotechnol. Lett., 38, 1559-1564.
Organisms: Escherichia coli
Natural substrates and products: glycerol + NAD+ <=> glycerone + NADH + H+
Substrates and products: efficiency of a cofactor regeneration enzyme co-expressed with a glycerol dehydrogenase for the production of 1,3-dihydroxyacetone. In vitro biotransformation of glycerol is achieved with the cell-free extracts containing recombinant glycerol dehydrogenase from Escherichia coli, lactate dehydrogenase form Bacillus subtilis, or NADH oxidase LpNox1 from Lactobacillus pentosus, giving1,3-dihydroxyacetone, overview
Cofactors: NAD+; NADH
Variants: efficiency of a cofactor regeneration enzyme co-expressed with a glycerol dehydrogenase for the production of 1,3-dihydroxyacetone. In vitro biotransformation of glycerol is achieved with the cell-free extracts containing recombinant glycerol dehydrogenase from Escherichia coli, lactate dehydrogenase form Bacillus subtilis, or NADH oxidase LpNox1 from Lactobacillus pentosus, giving1,3-dihydroxyacetone, coexpression of all enzymes in Escherichia coli strain BL21(DE3)
Subunits: x * 40000, recombinant enzyme, SDS-PAGE
Molecular weight: 40000 Da (x * 40000, recombinant enzyme, SDS-PAGE)
pH optimum: 8 (assay at)
Temperature optimum: 25 °C (assay at, purified enzyme); 30 °C (assay at, recombinant whole cell extract)
Cloning: coexpression of enzymes recombinant glycerol dehydrogenase from Escherichia coli, lactate dehydrogenase form Bacillus subtilis, and NADH oxidase LpNox1 from Lactobacillus pentosus in Escherichia coli strain BL21(DE3). The activities of LDH, LpNox1 and GlyDH in the cell-free extract are 98.8, 27.8 and 39.5 U/ml, respectively, overview
Application: synthesis (efficiency of a cofactor regeneration enzyme co-expressed with a glycerol dehydrogenase for the production of 1,3-dihydroxyacetone. In vitro biotransformation of glycerol is achieved with the cell-free extracts containing recombinant glycerol dehydrogenase from Escherichia coli, lactate dehydrogenase form Bacillus subtilis, or NADH oxidase LpNox1 from Lactobacillus pentosus, giving1,3-dihydroxyacetone (DHA), no expensive consumption of NAD+ for the production of DHA, overview. DHA is a valuable chemical with a wide range of applications in the cosmetics)
Names used: GlyDH

Zhang, L.; Xu, Q.; Peng, X.; Xu, B.; Wu, Y.; Yang, Y.; Sun, S.; Hu, K.; Shen, Y. Cloning, expression and characterization of glycerol dehydrogenase involved in 2,3-butanediol formation in Serratia marcescens H30 (2014), J. Ind. Microbiol. Biotechnol., 41, 1319-1327.
Organisms: Serratia marcescens, Serratia marcescens H30
Natural substrates and products: glycerol + NAD+ <=> glycerone + NADH + H+ [Serratia marcescens]
Cofactors: NAD+ [Serratia marcescens]; NADH [Serratia marcescens]
Function: evolution (the Serratia marcescens enzyme belongs to the type III Fe-ADH superfamily, three consecutive glycine residues belong to a 14-amino acid residue motif (GDK motif) as the coenzyme NAD(H) binding site, and three conserved histidine residues belong to a 16-residue segment that is homologous to the 15-residue stretch as the binding site of metal) [Serratia marcescens]
Subunits: x * 39000, recombinant enzyme, SDS-PAGE [Serratia marcescens]
Molecular weight: 39000 Da (x * 39000, recombinant enzyme, SDS-PAGE) [Serratia marcescens]
pH optimum: 8 [Serratia marcescens]
pH range: 7-10 (temperature profile, overview) [Serratia marcescens]
Temperature optimum: 60 °C [Serratia marcescens]
Temperature range: 20-70 °C (temperature profile, overview) [Serratia marcescens]
Cloning: gene gldA, DNA and amino acid sequence determination and analysis, recombinant expression in Escherichia coli strain BL21(DE3) [Serratia marcescens]
Names used: GDH [Serratia marcescens]

Wang, L.; Wang, J.; Shi, H.; Gu, H.; Zhang, Y.; Li, X.; Wang, F. Characterization of glycerol dehydrogenase from Thermoanaerobacterium thermosaccharolyticum DSM 571 and GGG motif identification (2016), J. Microbiol. Biotechnol., 26, 1077-1086.
Organisms: Thermoanaerobacterium thermosaccharolyticum, Thermoanaerobacterium thermosaccharolyticum DSM 571
Natural substrates and products: glycerol + NAD+ <=> glycerone + NADH + H+ [Thermoanaerobacterium thermosaccharolyticum, Thermoanaerobacterium thermosaccharolyticum DSM 571]
Substrates and products: glycerol + NAD+ <=> glycerone + NADH + H+ (glycerone reduction is the dominant reaction; product: i.e. 1,3-dihydroxypropranone) [Thermoanaerobacterium thermosaccharolyticum, Thermoanaerobacterium thermosaccharolyticum DSM 571]; enzyme TtGlyDH preferentially catalyzes 1,3-dihydroxypropranone reduction rather than alcohol compound oxidation. Glycerol oxidization activity is faintly detected in the presence of a high concentration of glycerol (137 mM). No activity is detected with primary alcohols or diols. The highest glycerol oxidation activity is observed at the optimal growth temperature of 60°C in Tris-HCl buffer (50 mM, pH 8.0). Maximum DHA reduction activity is also observed at 60°C, and TtGlyDH exhibits the highest activity in an acetate buffer, compared with 91% maximum activity in an imidazole buffer at the same pH of 6.0 [Thermoanaerobacterium thermosaccharolyticum, Thermoanaerobacterium thermosaccharolyticum DSM 571]
Cofactors: the enzyme's atypical dinucleotide binding motif (GGG motif) and basic residue Arg43 are both related to dinucleotide binding [Thermoanaerobacterium thermosaccharolyticum]; NAD+ [Thermoanaerobacterium thermosaccharolyticum]; NADH [Thermoanaerobacterium thermosaccharolyticum]
Metals and ions: Co2+ (presence of Mn2+ enhances the enzyme activity by 31.4%) [Thermoanaerobacterium thermosaccharolyticum]; Cu2+ (presence of Mn2+ enhances the enzyme activity by 37.0%) [Thermoanaerobacterium thermosaccharolyticum]; Mn2+ (presence of Mn2+ enhances the enzyme activity by 79.5%) [Thermoanaerobacterium thermosaccharolyticum]; three highly conserved enzyme residues, Asp171, His254, and His271, are associated with metal ion binding [Thermoanaerobacterium thermosaccharolyticum]
Inhibitors (-): Ca2+ [Thermoanaerobacterium thermosaccharolyticum]; SDS [Thermoanaerobacterium thermosaccharolyticum]; Tween 80 [Thermoanaerobacterium thermosaccharolyticum]; Zn2+ (inhibits 24% at 1 mM) [Thermoanaerobacterium thermosaccharolyticum]
KM: 0.06 mM for NADH (pH 6.0, 60°C, recombinant enzyme) [Thermoanaerobacterium thermosaccharolyticum]; 1.08 mM for Glycerone (pH 6.0, 60°C, recombinant enzyme) [Thermoanaerobacterium thermosaccharolyticum]; 30.29 mM for glycerol (pH 8.0, 60°C, recombinant enzyme) [Thermoanaerobacterium thermosaccharolyticum]
kcat: 1.89 s-1 for glycerol (pH 8.0, 60°C, recombinant enzyme) [Thermoanaerobacterium thermosaccharolyticum]; 98.44 s-1 for Glycerone (pH 6.0, 60°C, recombinant enzyme) [Thermoanaerobacterium thermosaccharolyticum]
kcat/KM: 0.06 mM-1 s-1 for glycerol (pH 8.0, 60°C, recombinant enzyme) [Thermoanaerobacterium thermosaccharolyticum]; 91.15 mM-1 s-1 for Glycerone (pH 6.0, 60°C, recombinant enzyme) [Thermoanaerobacterium thermosaccharolyticum]
Function: evolution (the enzyme belongs to the Fe-ADH family. The GXGXXG motif is not present in TtGlyDH or other members of the Fe-ADH family, the GGG motif forms a more flexible turn and provides enough space to accommodate the pyrophosphate moiety of dinucleotides) [Thermoanaerobacterium thermosaccharolyticum]; molecular modeling and site-directed mutagenesis analyses demonstrate that TtGlyDH has an atypical dinucleotide binding motif (GGG motif) and a basic residue Arg43, both related to dinucleotide binding [Thermoanaerobacterium thermosaccharolyticum]; physiological function (glycerol dehydrogenases (GlyDHs) are essential for glycerol metabolism in vivo, catalyzing its reversible reduction to 1,3-dihydroxypropranone) [Thermoanaerobacterium thermosaccharolyticum]
Subunits: x * 40400, recombinant enzyme, SDS-PAGE [Thermoanaerobacterium thermosaccharolyticum]
Molecular weight: 40400 Da [Thermoanaerobacterium thermosaccharolyticum]
pH range: 6 (glycerone reduction) [Thermoanaerobacterium thermosaccharolyticum]; 8 (glycerol oxidation) [Thermoanaerobacterium thermosaccharolyticum]
Temperature optimum: 60 °C (both reaction directions) [Thermoanaerobacterium thermosaccharolyticum]
Thermal stability: 55 °C (recombinant enzyme, maintaining 70% activity after 2 h) [Thermoanaerobacterium thermosaccharolyticum]; 60 °C (recombinant enzyme, maintaining 65% activity after 2 h) [Thermoanaerobacterium thermosaccharolyticum]; 60-70 °C (recombinant enzyme, maintaining over 80% activity after 30 min) [Thermoanaerobacterium thermosaccharolyticum]; 70 °C (recombinant enzyme, maintaining 19% activity after 2 h) [Thermoanaerobacterium thermosaccharolyticum]
Cloning: gene gldA, DNA and amino acid sequence determination and analysis, sequence comparisons and phylogenetic analysis, recombinant expression of His-tagged enzyme in Escherichia coli strain BL21(DE3) [Thermoanaerobacterium thermosaccharolyticum]
Purification: recombinant His-tagged enzyme from Escherichia coli strain BL21(DE3) by nickel affinity chromatography [Thermoanaerobacterium thermosaccharolyticum]
Names used: GldA [Thermoanaerobacterium thermosaccharolyticum]; GlyDH [Thermoanaerobacterium thermosaccharolyticum]

Fang, B.; Jiang, W.; Zhou, Q.; Wang, S. Codon-optimized NADH oxidase gene expression and gene fusion with glycerol dehydrogenase for bienzyme system with cofactor regeneration (2015), PLoS ONE, 10, e0128412.
Organisms: Klebsiella pneumoniae, Klebsiella pneumoniae DSM 2026
Protein: B2ZPN8 [Klebsiella pneumoniae, Klebsiella pneumoniae DSM 2026]
Natural substrates and products: glycerol + NAD+ <=> glycerone + NADH + H+ [Klebsiella pneumoniae, Klebsiella pneumoniae DSM 2026]
Cofactors: NAD+ [Klebsiella pneumoniae]; NADH [Klebsiella pneumoniae]
KM: 0.0513 mM for NADH (recombinant chimeric enzyme GDH-NOX, pH 11.0, 37°C) [Klebsiella pneumoniae]; 19.4 mM for glycerol (recombinant chimeric enzyme GDH-NOX, pH 11.0, 37°C) [Klebsiella pneumoniae]
Specific activity: 15.7 µmol/min/mg (recombinant His-tagged chimeric enzyme GDH-NOX, pH 11.0, 37°C) [Klebsiella pneumoniae]
Variants: the glycerol dehydrogenase gene from Klebsiella pneumoniae is fused to codon-optimized NADH oxidase gene from Lactobacillus brevis. Gene fusion of glycerol dehydrogenase (GDH) and NOX forms a bifunctional multienzyme for bioconversion of glycerol coupled with coenzyme regeneration [Klebsiella pneumoniae]
pH optimum: 11 (recombinant His-tagged chimeric enzyme GDH-NOX) [Klebsiella pneumoniae]
Temperature optimum: 11 °C (recombinant His-tagged chimeric enzyme GDH-NOX) [Klebsiella pneumoniae]
Cloning: recombinant expression of the His-tagged enzyme encoding gene fused to the codon-optimized NADH oxidase gene nox from Lactobacillus brevis, chimeric enzyme GDH-NOX, in Escherichia coli strain BL21(DE3) resulting in bioconversion of glycerol to dihydroxyacetone in the cells [Klebsiella pneumoniae]
Purification: recombinant His-tagged chimeric enzyme GDH-NOX from Escherichia coli strain BL21(DE3) by nickel affinity chromatography [Klebsiella pneumoniae]
Application: analysis (the recombinant chimeric fusion enzyme GDH-NOX has a potential application for quick glycerol analysis and dioxyacetone biosynthesis) [Klebsiella pneumoniae]
Names used: GDH [Klebsiella pneumoniae]; GldA [Klebsiella pneumoniae]

Fang, B.; Niu, J.; Ren, H.; Guo, Y.; Wang, S. Mechanistic study of manganese-substituted glycerol dehydrogenase using a kinetic and thermodynamic analysis (2014), PLoS ONE, 9, e99162.
Organisms: Klebsiella pneumoniae
Protein: B2ZPN8
Reaction and mechanism: glycerol + NAD+ = glycerone + NADH + H+ (catalytic bi-bi mechanism); glycerol + NAD+ = glycerone + NADH + H+ (the enzyme follows an ordered Bi-Bi mechanism kinetic model and shows product inhibition)
Natural substrates and products: glycerol + NAD+ -> glycerone + NADH + H+; glycerol + NAD+ <=> glycerone + NADH + H+
Cofactors: NAD+; NADH
Metals and ions: Mn2+ (improvement of activity by the substitution of a zinc ion with a manganese ion, accelerating the release of dioxyacetone); Mn2+ (the enzyme demonstrates an improvement in activity by the substitution of a zinc ion with a manganese ion. Mn-GDH obeys a compulsory ordered-Bi-Bi mechanism); comparison of the binding energy of enzyme ternary complex for Mn-GDH and Zn-GDH; the equilibrium constants for each ligand-binding are calculated by using the forward and reverse rate constants. By profiling the binding rate and energy for substrate and product with enzyme, the rate accelerating step is determined; Zn2+ (a zinc-dependent metalloenzyme, improvement of activity by the substitution of a zinc ion with a manganese ion); Zn2+ (glycerol dehydrogenase from Klebsiella pneumoniae sp. is a zinc-dependent metalloenzyme. The enzyme demonstrates an improvement in activity by the substitution of a zinc ion with a manganese ion)
Inhibitors (-): dihydroxyacetone (noncompetitive product inhibition; noncompetitive product inhibition with respect to NAD+); EDTA (nearly complete inhibition); enzyme inhibition simulations, overview; NADH (competitive product inhibition; competitive product inhibition)
Ki: preliminary kinetic parameters of substrate and product inhibition, overview
KM: kinetic model based on an ordered bi-bi mechanism, thermodynamics, simulations, overview; kinetic modeling based on an ordered Bi-Bi mechanism, nonlinear regression-based kinetic parameter estimation. Thermodynamics, overview
Function: evolution (NAD+-linked GDHs are members of the medium-chain alcohol dehydrogenase family, most of which are metalloenzymes); evolution (the NAD+-linked GDHs are members of the medium-chain alcohol dehydrogenase family, most of which are metalloenzymes); mechanistic study of manganese-substituted glycerol dehydrogenase using a kinetic and thermodynamic analysis, overview. The binding energy of enzyme ternary complex for Mn-GDH and GDH derived from kinetic parameters indicates that metal ion substitution accelerates the release of dioxyacetone. The metal ion plays a role in catalysis enhancement
pH optimum: 12 (assay at)
Temperature optimum: 45 °C (assay at)
Cloning: gene gldA, recombinant expression in Escherichia coli strain BL21(DE3)
Names used: GDH; GldA; glycerol dehydrogenase

Zhang, Y.; Ren, H.; Wang, Y.; Chen, K.; Fang, B.; Wang, S. Bioinspired immobilization of glycerol dehydrogenase by metal ion-chelated polyethyleneimines as artificial polypeptides (2016), Sci. Rep., 6, 24163.
Organisms: Klebsiella pneumoniae, Klebsiella pneumoniae DSM 2026
Protein: B2ZPN8 [Klebsiella pneumoniae, Klebsiella pneumoniae DSM 2026]
Natural substrates and products: glycerol + NAD+ <=> glycerone + NADH + H+ [Klebsiella pneumoniae, Klebsiella pneumoniae DSM 2026]
Cofactors: NAD+ [Klebsiella pneumoniae]; NADH [Klebsiella pneumoniae]
Metals and ions: Mn2+ (activates, polyethyleneimines-immobilized enzyme PEI-Mn2+-GDH exhibits a 2.9fold increase in activity compared with free GDH) [Klebsiella pneumoniae]; the natural GDH-bound Zn2+ are substituted with several divalent metal ions and the enzyme activity is significantly altered. Cu2+, Ni2+, Zn2+, Mn2+, Mg2+ and Ca2+ are used to investigate the effects of metal ions on GDH activity. Only Mn2+ improves the GDH activity by 1.1fold, whereas the other five metal ions inhibit the enzyme to varying degrees at high concentrations [Klebsiella pneumoniae]; Zn2+ (required) [Klebsiella pneumoniae]
Activators (+): polyethyleneimines (PEI, activating at 0.5 mM, inhibitory at 1 mM) [Klebsiella pneumoniae]
Inhibitors (-): Ca2+ (inhibits the enzyme at high concentrations) [Klebsiella pneumoniae]; Cu2+ (inhibits the enzyme at high concentrations) [Klebsiella pneumoniae]; Mg2+ (inhibits the enzyme at high concentrations) [Klebsiella pneumoniae]; Ni2+ (inhibits the enzyme at high concentrations) [Klebsiella pneumoniae]; polyethyleneimines (activating at 0.5 mM, inhibitory at 1 mM) [Klebsiella pneumoniae]; Zn2+ (inhibits the enzyme at high concentrations) [Klebsiella pneumoniae]
KM: kinetic study of the metal ion-chelated polyethyleneimines-immobilized enzyme [Klebsiella pneumoniae]; 21.6 mM for glycerol (pH 10.0, 30°C, free enzyme) [Klebsiella pneumoniae]; 26 mM for glycerol (pH 10.0, 30°C, immobilized enzyme) [Klebsiella pneumoniae]
kcat: 2.06 s-1 for glycerol (pH 10.0, 30°C, free enzyme) [Klebsiella pneumoniae]; 3.36 s-1 for glycerol (pH 10.0, 30°C, immobilized enzyme) [Klebsiella pneumoniae]
kcat/KM: 94 mM-1 s-1 for glycerol (pH 10.0, 30°C, free enzyme) [Klebsiella pneumoniae]; 129 mM-1 s-1 for glycerol (pH 10.0, 30°C, immobilized enzyme) [Klebsiella pneumoniae]
Variants: bioinspired immobilization of glycerol dehydrogenase by metal ion-chelated polyethyleneimines (PEI) as artificial polypeptides. Nanoparticles with diameters from 250650 nm are prepared that exhibit a 1.4fold enhancement catalytic efficiency. The oligomeric GDH assemblies are coated and stabilized by the excessive manganese-chelated PEIs, which further prevents the disassociation of the GDH subunits, metal-mediated oligomeric assemblies of the enzyme. Half-life of immobilized GDH is enhanced by 5.6folds in aqueous phase at 85°C. Formation of multi-level interactions in the PEI-metal-GDH complex, mechanism, overview. A potential technique for multimeric enzyme immobilization with the advantages of low cost, easy operation, high activity reservation, and high stability. The activity of PEI-Mn2+-GDH gradually decreases over 5 cycles. PEI-Mn2+-GDH retains 71% and 53% of its initial activity after cycling through 3 and 5 successive reactions, respectively. The decrease in the activity of the recycled catalyst may be due to the leakage of GDH [Klebsiella pneumoniae]
pH optimum: kinetic study of the metal ion-chelated polyethyleneimines-immobilized enzyme [Klebsiella pneumoniae]; 10-11 (the immobilized GDH changes the optimal pH from pH 11 to 10 and exhibits high activity in a relatively wide range of pH from pH 7 to 12, while free GDH only achieves high activity at pH 11) [Klebsiella pneumoniae]
Temperature optimum: 30 °C (assay at) [Klebsiella pneumoniae]
Temperature range: kinetic study of the metal ion-chelated polyethyleneimines-immobilized enzyme [Klebsiella pneumoniae]
pH stability: immobilization of the enzyme by metal ion-chelated polyethyleneimines greatly broadens the pH adaptability of GDH from strong alkaline into alkalescence [Klebsiella pneumoniae]
Thermal stability: 70 °C (metal ion-chelated polyethyleneimine-immobilized enzyme PEI-Mn2+-GDH exhibits greater heat resistance than free enzyme GDH. After incubation for 90 min at 70°C, PEI-Mn2+-GDH still presents nearly 50% of its initial activity, while free GDH is almost totally inactivated) [Klebsiella pneumoniae]; 85 °C (metal ion-chelated polyethyleneimine-immobilized enzyme PEI-Mn2+-GDH exhibits a half-life that is enhanced by 5.6folds in aqueous phase at 85°C) [Klebsiella pneumoniae]
Cloning: recombinent expression of His-tagged enzyme in Escherichia coli strain BL21(DE3) pET-32a [Klebsiella pneumoniae]
Purification: recombinent His-tagged enzyme from Escherichia coli strain BL21(DE3) pET-32a by nickel affinity chromatography, desalting gel filtration, and ultrafiltration [Klebsiella pneumoniae]
Names used: GDH [Klebsiella pneumoniae]